Pcyt2, phosphate cytidylyltransferase 2, ethanolamine (Rattus norvegicus)
============================================================

Lipid-related gene in the LIPID MAPS Proteome Database (LMP012835). Gene ID 89841. UniProt O88637.

Synonyms: ET;
Alternate names: ethanolamine-phosphate cytidylyltransferase; phosphorylethanolamine transferase; CTP:phopshoethanolamine cytidylyltransferase; CTP:phosphoethanolamine cytidylyltransferase;
Map Location: 10q32.3
EC Number: 2.7.7.14
Summary: plays a role in the CDP-ethanolamine pathway for phosphatidylethanolamine synthesis [RGD, Feb 2006]
Catalytic Activity: CTP + ethanolamine phosphate = diphosphate + CDP-ethanolamine.
Function: Plays an important role in the biosynthesis of the phospholipid phosphatidylethanolamine. Catalyzes the formation of CDP-ethanolamine (By similarity)
Pathway: Phospholipid metabolism; phosphatidylethanolamine biosynthesis; phosphatidylethanolamine from ethanolamine: step 2/3.
Similarity: Belongs to the cytidylyltransferase family
KEGG pathways: Glycerophospholipid metabolism; Metabolic pathways; Phosphatidylethanolamine (PE) biosynthesis, ethanolamine => PE
Reactome pathways: Glycerophospholipid biosynthesis; Metabolism; Metabolism of lipids and lipoproteins; Phospholipid metabolism; Synthesis of PE
GO function: ethanolamine-phosphate cytidylyltransferase activity (IDA)
GO process: phosphatidylethanolamine biosynthetic process (TAS)
Domains: Cytidyltransferase-like domain; Rossmann-like alpha/beta/alpha sandwich fold